Utility of In Vitro Cellular Models of Low-Dose Lipopolysaccharide in Elucidating the Mechanisms of Anti-Inflammatory and Wound-Healing-Promoting Effects of Lipopolysaccharide Administration In Vivo
Utility of In Vitro Cellular Models of Low-Dose Lipopolysaccharide in Elucidating the Mechanisms of Anti-Inflammatory and Wound-Healing-Promoting Effects of Lipopolysaccharide Administration In Vivo. Teruko Honda, et al. Int J Mol Sci. 2023 Sep;24(18):14387. PMC10532185, F2

Signaling in monocytes/macrophages differs with LPS dose. High-dose LPS-activated monocytes/macrophages activate the NF-κB pathway and induce inflammatory responses. Whereas low-dose LPS-activated monocytes/macrophages inactive the NF-κB pathway and suppress inflammatory responses. The response of signaling pathways in LPS-activated monocytes/macrophages differs with LPS dose.
